multiple organisms: enzymatic reactions outside pathways, EC 1.4

Source: MetaCyc

Reactions:
- a monoamine + H2O + oxygen => an aldehyde + a primary amine + hydrogen peroxide (EC 1.4.3.4; RXN-9598)
   enzyme: monoamine oxidase [Homo sapiens], encoded by MAOA (P21397); cofactors: FAD
   enzyme: monoamine oxidase, encoded by tynB (D7F5L7) + tynA (D7F5L6)
   enzyme: monoamine oxidase [Rattus norvegicus], encoded by Maoa (P21396)
- D-proline + a ubiquinone => 1-pyrroline-2-carboxylate + an ubiquinol + H+ (EC 1.4.5.1; RXN-11196)
   enzyme: D-proline dehydrogenase [Helicobacter pylori], encoded by dadA (A3KEZ1); cofactors: FAD; inhibited by iodoacetate, iodoacetamide, p-hydroxymercuribenzoate, benzoate
- oxygen + H2O + D-aspartate => ammonium + hydrogen peroxide + oxaloacetate (EC 1.4.3.15, 1.4.3.1; D-ASPARTATE-OXIDASE-RXN)
   enzyme: D-aspartate oxidase [Sus scrofa], encoded by DDO (A3KCL7); cofactors: FAD
- a proteinogenic amino acid + H2O + oxygen => a 2-oxo carboxylate + ammonium + hydrogen peroxide (EC 1.4.3.2; L-AMINO-ACID-OXIDASE-RXN)
   enzyme: L-amino-acid oxidase [Crotalus adamanteus], encoded by LAO (F8S0Z5); cofactors: FAD
- an aliphatic amine + H2O + 2 oxidized cytochrome c550 => an aldehyde + ammonium + 2 reduced cytochrome c550 + 2 H+ (EC 1.4.2.-; AMINE-DEHYDROGENASE-RXN)
   enzyme: amine dehydrogenase [Paracoccus denitrificans], encoded by qhnDH-c (Q8VUS8) + qhnDH-b (Q8VUS7) + qhnDH-a (Q8VUT0); cofactors: cysteine tryptophylquinone, heme c
- glycine + H2O + 2 oxidized c-type cytochrome => glyoxylate + ammonium + 2 reduced c-type cytochrome + 2 H+ (EC 1.4.2.1; GLYCINE-DEHYDROGENASE-CYTOCHROME-RXN)
   enzyme: glycine dehydrogenase (cytochrome), gene not recorded; inhibited by Cu2+, hydrazine, hydroxylamine
- a D-amino acid + H2O + oxygen => a 2-oxo carboxylate + ammonium + hydrogen peroxide (EC 1.4.3.3; D-AMINO-ACID-OXIDASE-RXN)
   enzyme: D-amino acid oxidase [Homo sapiens], encoded by DAO (P14920); cofactors: FAD
- D-arginine + H2O + an oxidized unknown electron carrier => 5-guanidino-2-oxopentanoate + ammonium + a reduced unknown electron carrier (EC 1.4.99.6; RXN-7563)
   enzyme: FAD-dependent catabolic D-arginine dehydrogenase DauA [Pseudomonas aeruginosa], encoded by dauA (PA3863)
- a [protein]-N6-acetyl-L-lysine + oxygen + H2O => a [protein]-(S)-2-amino-6-oxohexanoate + acetamide + hydrogen peroxide (EC 1.4.3.13; RXN-18454)
   enzyme: protein-acetyllysine 6-oxidase [Homo sapiens], encoded by LOXL3 (P58215); cofactors: Cu2+, lysine tyrosylquinone; located in cytoplasm, nucleus, extracellular space, membrane
- N-ethylglycine + H2O + oxygen + H+ => glyoxylate + ethylamine + hydrogen peroxide (EC 1.4.3.19; RXN-8674)
   enzyme: N-ethylglycine oxidase [Bacillus subtilis], encoded by thiO (BSU11670); located in cytosol
- L-lysine + NAD+ <=> 2 H+ + 1-piperideine 6-carboxylate + NADH + ammonium (EC 1.4.1.18; LYSINE-6-DEHYDROGENASE-RXN)
   enzyme: Lysine 6-dehydrogenase [Geobacillus stearothermophilus], encoded by lysDH (Q9AJC6)
- an electron-transfer quinone [out] + H2O + a D-amino acid => an electron-transfer quinol [out] + a 2-oxo carboxylate + ammonium (EC 1.4.5.1; RXN-11193)
   enzyme: D-amino acid dehydrogenase [Helicobacter pylori], encoded by dadA (A3KEZ1); cofactors: FAD; inhibited by benzoate, iodoacetate, iodoacetamide, p-hydroxymercuribenzoate
   enzyme: D-amino-acid:quinone oxidoreductase (deaminating) [Escherichia coli], encoded by dadA (b1189); cofactors: FAD; located in cytosol, inner membrane (sensu Gram-negative Bacteria)
- 3-amino-5-[(4-hydroxyphenyl)methyl]-4,4-dimethyl-2-pyrrolidin-2-one + oxygen + H2O => PMFT + hydrogen peroxide + ammonium (EC 1.4.3.26; RXN-21244)
   enzyme: Pre-mycofactocin synthase [Mycobacterium ulcerans], encoded by mftD (MUL_0774); located in inner membrane (sensu Actinobacteria), cytosol
- a diamine + H2O + oxygen => a monoamine + ammonium + hydrogen peroxide (EC 1.4.3.22; RXN-9599)
   enzyme: amine oxidase [Homo sapiens], encoded by ABP1 (P19801); located in peroxisome
- L-valine + H2O + NAD+ <=> 3-methyl-2-oxobutanoate + ammonium + NADH + H+ (EC 1.4.1.23; RXN-13184)
   enzyme: valine dehydrogenase (NAD+) [Streptomyces coelicolor], encoded by vdh (SCO4089); activated by L-valine
- oxygen + H2O + cyclohexylamine => ammonium + hydrogen peroxide + cyclohexanone (EC 1.4.3.12; CYCLOHEXYLAMINE-OXIDASE-RXN)
   enzyme: cyclohexylamine oxidase, gene not recorded
- L-lysine + oxygen + H2O => (S)-2-amino-6-oxohexanoate + hydrogen peroxide + ammonium (EC 1.4.3.20; 1.4.3.20-RXN)
   enzyme: L-lysine oxidase [Marinomonas mediterranea], encoded by lodA (Marme_2662)
- D-alanine + H2O + oxygen => pyruvate + ammonium + hydrogen peroxide (EC 1.4.3.19; RXN-8672)
   enzyme: D-alanine oxidase [Bacillus subtilis], encoded by thiO (BSU11670); located in cytosol
- (2R,4S)-2, 4-diaminopentanoate + H2O + NAD(P)+ => (2R)-2-amino-4-oxopentanoate + ammonium + NAD(P)H + H+ (EC 1.4.1.12; 24-DIAMINOPENTANOATE-DEHYDROGENASE-RXN)
   enzyme: 2,4-diaminopentanoate dehydrogenase [[Clostridium] sticklandii], encoded by ord (DIG-28672_33); inhibited by iodoacetate, N-ethylmaleimide, p-chloromercuribenzoate, pyruvate, tris
- an aralkylamine + H2O + 2 oxidized azurin => an aromatic aldehyde + ammonium + 2 reduced azurin + 2 H+ (EC 1.4.9.2; ARALKYLAMINE-DEHYDROGENASE-RXN)
   enzyme: aralkylamine dehydrogenase, gene not recorded (protein aralkylamine dehydrogenase α subunit + aralkylamine dehydrogenase β subunit)
   enzyme: aralkylamine dehydrogenase [Alcaligenes faecalis], encoded by aauA (P84887) + aauB (P84888); cofactors: tryptophan tryptophylquinone; inhibited by aminoguanidinium (irreversible), semicarbazide (irreversible), hydroxylamine (irreversible), phenylhydrazine (irreversible), isoniazid, hydrazine (irreversible)
- a primary amine + H2O + oxygen + H+ => an aldehyde + ammonium + hydrogen peroxide (EC 1.4.3.21; RXN-9597)
   enzyme: primary amine oxidase [Escherichia coli], encoded by tynA (b1386); located in periplasm (sensu Gram-negative Bacteria)
- glyoxylate + ammonium + NADH + H+ => glycine + H2O + NAD+ (EC 1.4.1.10; GLYCINE-DEHYDROGENASE-RXN)
   enzyme: glycine dehydrogenase, gene not recorded; inhibited by glycine (competitive), L-serine
- an aliphatic amine + H2O + oxygen => an aldehyde + ammonium + hydrogen peroxide (EC 1.4.3.21; AMINEOXID-RXN)
   enzyme: copper amine oxidase [Arabidopsis thaliana], encoded by AO1 (At4g14940); inhibited by semicarbazide (irreversible); located in nucleus
   enzyme: amine oxidase [Escherichia coli], encoded by tynA (b1386); cofactors: topaquinone, Cu2+; inhibited by semicarbazide; located in periplasm (sensu Gram-negative Bacteria)
- glycine + 2 oxidized unknown electron carrier => hydrogen cyanide + CO2 + 2 reduced unknown electron carrier (EC 1.4.99.5; 1.4.99.5-RXN)
   enzyme: glycine dehydrogenase (cyanide-forming) [Pseudomonas fluorescens], encoded by hcnA (O85226) + hcnB (O85227) + hcnC (O85228)
- a [protein]-L-lysine + oxygen + H2O => a [protein]-(S)-2-amino-6-oxohexanoate + ammonium + hydrogen peroxide (EC 1.4.3.13; PROTEIN-LYSINE-6-OXIDASE-RXN)
   enzyme: protein-lysine 6-oxidase [Homo sapiens], encoded by LOXL3 (P58215); cofactors: lysine tyrosylquinone, Cu2+; located in cytoplasm, nucleus, extracellular space, membrane
- sarcosine + H2O + oxygen => glyoxylate + methylamine + hydrogen peroxide (EC 1.4.3.19; RXN-8673)
   enzyme: sarcosine oxidase [Bacillus subtilis], encoded by thiO (BSU11670); located in cytosol
- 2-phenylethylamine + oxygen + H2O => phenylacetaldehyde + ammonium + hydrogen peroxide (EC 1.4.3.21; AMINEPHEN-RXN)
   enzyme: phenylethylamine oxidase [Escherichia coli], encoded by tynA (b1386); cofactors: topaquinone, Cu2+; inhibited by Hg2+, phenelzine, semicarbazide, isoniazid, clorgyline, pargyline, hydroxylamine, iproniazid; located in periplasm (sensu Gram-negative Bacteria)
   enzyme: monoamine oxidase, gene not recorded
   enzyme: primary-amine oxidase [Solanum lycopersicum], encoded by MAO
